RBBP8/CtIP stimulates the endonuclease activity of MRE11 following phosphorylation by ATR and CDK1 (Human).
GO-CAM causal activity model. Organism: Homo sapiens.
Gene products: ATR, CDK1, MRE11, NBN, RBBP8

Steps, upstream to downstream:
1. protein serine/threonine kinase activity, enabled by ATR [direct assay: PMID 23273981]
   input: RBBP8 [PMID 23273981]
   part of: DNA damage response [PMID 11673449]
   provides input for step 3 (NBN chromatin-protein adaptor activity) [direct assay: PMID 23273981]
2. cyclin-dependent protein serine/threonine kinase activity, enabled by CDK1 [direct assay: PMID 19202191]
   input: RBBP8 [PMID 19202191]
   part of: DNA damage response [PMID 19202191]
   provides input for step 3 (NBN chromatin-protein adaptor activity) [direct assay: PMID 19202191]
3. chromatin-protein adaptor activity, enabled by NBN [direct assay: PMID 27814491, PMID 27889449]
   input: RBBP8 [PMID 27814491, PMID 27889449]
   occurs in: site of double-strand break [PMID 24534091]
   part of: protein localization to site of double-strand break (part of DNA strand resection involved in replication fork processing) [PMID 27814491, PMID 27889449]
   directly positively regulates (+) step 4 (RBBP8 single-stranded DNA endonuclease activity) [direct assay: PMID 27814491, PMID 27889449]
4. single-stranded DNA endonuclease activity, enabled by RBBP8 [mutant phenotype: PMID 18716619, PMID 19202191]
   occurs in: site of double-strand break [PMID 27814491, PMID 27889449]
   part of: DNA strand resection involved in replication fork processing [PMID 27814491, PMID 27889449]
   directly negatively regulates (-) step 6 (MRE11 3'-5'-DNA exonuclease activity) [mutant phenotype: PMID 18716619, PMID 19202191]
   directly positively regulates (+) step 5 (MRE11 DNA endonuclease activity) [mutant phenotype: PMID 18716619, PMID 19202191]
5. DNA endonuclease activity, enabled by MRE11 [direct assay: PMID 27814491, PMID 27889449]
   occurs in: site of double-strand break [PMID 15916964, PMID 30612738]
   part of: DNA strand resection involved in replication fork processing [PMID 27814491, PMID 27889449]
6. 3'-5'-DNA exonuclease activity, enabled by MRE11 [direct assay: PMID 26240375, PMID 27889449]
   occurs in: site of double-strand break [PMID 15916964, PMID 30612738]
   part of: DNA strand resection involved in replication fork processing [PMID 29670289, PMID 30612738]